Relations of Homo sapiens RARS1 in Comparative Toxicogenomics Database, through Pathway Commons
Pathway Commons computed the links between genes from records about chemicals. Many just mean that two genes share a chemical or a treatment in the cited papers.

RARS1 has its state changed by AQP7 [PMID 11972053, 32406909]; AQP9 [PMID 11972053, 19341753, 32406909]; AS3MT [PMID 28537708, 32406909]; CTSL [PMID 23968587, 32406909]; GSTO1 [PMID 16930657, 32406909]; OGA; PNP [PMID 12928150, 19248796, 32406909]; SLCO1B1 [PMID 16479312, 32406909].
RARS1 is affected by (-)-epigallocatechin 3-gallate [PMID 22079256]; 1-chloro-2,4-dinitrobenzene; Arsenic Trioxide [PMID 25419056]; Bisphenol B [PMID 34186270]; Delta(9)-tetrahydrocannabinol [PMID 29691375]; Lactic Acid [PMID 30851411]; Resveratrol [PMID 23557933]; all-trans-retinoic acid [PMID 16054129]; aristolochic acid A [PMID 33212167]; arsenite(3-) [PMID 32406909]; bisphenol F [PMID 34186270]; cadmium dichloride [PMID 24527689]; chloropicrin [PMID 26352163]; dicrotophos [PMID 28302478]; doxorubicin [PMID 29803840]; enzyme inhibitor [PMID 23301498]; hydrogen peroxide [PMID 20044591]; ivermectin [PMID 32959892]; lead(0) [PMID 28903495]; methylparaben [PMID 31745603]; ozone [PMID 35430440]; potassium chromate [PMID 22079256]; ribonucleotide.
RARS1 is in a complex with G3BP1.